Organism: Homo sapiens
Source: DIANA-TarBase

Experimentally supported targets (19):
APH1A ARHGAP19 CASKIN1 CELF2 CPSF7 CRKL CTNND1 ENDOD1 FBXO46 KCTD17 NLRC3 PDCD11 PIM2 RAB21 RPP14 RRN3 SLC25A3 TRPV3 WDTC1

microRNA: hsa-miR-4286
